EC 2.3.1.180: beta-ketoacyl-[acyl-carrier-protein] synthase III (BRENDA) (part 12 of 12)
Reaction: acetyl-CoA + a malonyl-[acyl-carrier protein] = an acetoacetyl-[acyl-carrier protein] + CoA + CO2

IC50 (mM):
- 0.0053 pH and temperature not specified in the publication Escherichia coli N-(4-(4-bromophenyl)thiazol-2-yl)-2-(3-chlorophenyl)acetamid 0.0098 pH and temperature not specified in the publication Escherichia coli 2-(3-bromophenyl)-N-[4-(4-bromophenyl)-1,3-thiazol-2-yl]acetamide 0.0123 pH and temperature not specified in the publication Escherichia coli 2-(3-chlorophenyl)-N-(4-phenyl-1,3-thiazol-2-yl)acetamide 0.0269 pH and temperature not specified in the publication Escherichia coli 2-(3-bromophenyl)-N-(4-phenyl-1,3-thiazol-2-yl)acetamide 0.0293 pH and temperature not specified in the publication Escherichia coli N-[4-(4-bromophenyl)-1,3-thiazol-2-yl]-2-(4-fluorophenyl)acetamide 0.0347 pH and temperature not specified in the publication Escherichia coli N-[4-(4-bromophenyl)-1,3-thiazol-2-yl]-2-(4-chlorophenyl)acetamide 0.0384 pH and temperature not specified in the publication Escherichia coli 2-(4-fluorophenyl)-N-(4-phenyl-1,3-thiazol-2-yl)acetamide 0.0418 pH and temperature not specified in the publication Escherichia coli 2-(4-chlorophenyl)-N-(4-phenyl-1,3-thiazol-2-yl)acetamide 0.0481 pH and temperature not specified in the publication Escherichia coli 2-(4-bromophenyl)-N-[4-(4-bromophenyl)-1,3-thiazol-2-yl]acetamide 0.0656 pH and temperature not specified in the publication Escherichia coli N-[4-(4-bromophenyl)-1,3-thiazol-2-yl]-2-(3-methoxyphenyl)acetamide; Escherichia coli [Cheng 2013]

References:
[Cheng 2013] Cheng, K.; Xue, J.Y.; Zhu, H.L. Design, synthesis and antibacterial activity studies of thiazole derivatives as potent ecKAS III inhibitors (2013), Bioorg. Med. Chem. Lett., 23, 4235-4238.